Regulon: ArgR regulon
Species: Idiomarina loihiensis L2TR
Database: RegPrecise 3
Biological process: Arginine biosynthesis; Arginine degradation
Effector: Arginine
Regulator family: ArgR
Regulator locus tag: IL0471
Regulog: ArgR - Alteromonadales
Regulator type: Transcription factor
Regulation mode: repressor (activator)
Size: 12 genes in 5 operons
Method: comparative genomics reconstruction; positions are relative to the first gene's start codon

Regulated operons:
- gltB-gltD. Site: ATTGAATAATTATTCGAG at -28 (score 5.2). Genes: gltB (IL1075): Glutamate synthase [NADPH] large chain (EC 1.4.1.13); gltD (IL1074): Glutamate synthase [NADPH] small chain (EC 1.4.1.13).
- argR. Sites: ACTGCTTAAAAATGCAGG at -157 (score 4.3); TATCAATAAAAATACAAC at -115 (score 4.3). Genes: argR (IL0471): Arginine metabolism transcriptional regulator ArgR.
- argC-argB-argF-argG-argH. Sites: TTAATATAATTATTCACT at -88 (score 4.5); TAAGTATATTTATTCGGT at -61 (score 4.3); TCTGCATTTTTACTCAGA at -40 (score 4.3). Genes: argC (IL0612): N-acetyl-gamma-glutamyl-phosphate reductase (EC 1.2.1.38); argB (IL0613): Acetylglutamate kinase (EC 2.7.2.8); argF (IL0614): Ornithine carbamoyltransferase (EC 2.1.3.3); argG (IL0615): Argininosuccinate synthase (EC 6.3.4.5); argH (IL0616): Argininosuccinate lyase (EC 4.3.2.1) / N-acetylglutamate synthase (EC 2.3.1.1).
- astC-astA-astD. Site: TTAGCATAACTATTCGTA at -173 (score 4.4). Genes: astC (IL2318): Succinylornithine transaminase (EC 2.6.1.81); astA (IL2317): Arginine N-succinyltransferase (EC 2.3.1.109); astD (IL2316): Succinylglutamic semialdehyde dehydrogenase (EC 1.2.1.71).
- argE. Sites: TCTGAGTAAAAATGCAGA at -77 (score 4.3); TAAATATACTTATGCAAT at -50 (score 4.2); AGTGAATAATTATATTAA at -29 (score 4.2). Genes: argE (IL0611): Acetylornithine deacetylase (EC 3.5.1.16).
